Relations of Homo sapiens CTDP1 in HumanCyc, through Pathway Commons
These relations were computed from reaction records, so a cited paper may support only one of the underlying steps.

CTDP1 catalyses a step that precedes the step catalysed by GALNT1 [PMID 7592619, 8690719]; GALNT10; GALNT11; GALNT12; GALNT13; GALNT14; GALNT15; GALNT16; GALNT17; GALNT18; GALNT2; GALNT3; GALNT4; GALNT5; GALNT6; GALNT7; GALNT8; GALNT9; GALNTL6; OGT [PMID 2137449]; SELENOO [PMID 30270044].